bisphenol A diglycidyl ether
Gallus gallus, Comparative Toxicogenomics Database, MeSH C019273

Bisphenol A diglycidyl ether results in increased expression of mRNA:
- APOV1, CYP1A4, CYP7B1 (PMID 33683738)

Bisphenol A diglycidyl ether results in decreased expression of mRNA:
- AVD, FGF19, IGF1 (PMID 33683738)

Effects on cell and tissue processes:
- bisphenol A diglycidyl ether results in increased positive regulation of cell death, in Liver, Hepatocytes (PMID 33683738)
